Drug group: Spiramycin
KEGG drug group DG00602

[Class]
Antibacterial
DG01551  Macrolide antibiotic
DG01876  16-Membered ring macrolide antibiotic

[Members]
D05908  Spiramycin (JAN/USAN/INN)  <JP>
D02420  Acetylspiramycin (JP18)  <JP>
D08527  Spiramycin adipate
D08528  Spiramycin embonate

[Comment]
ATC code: J01FA02
